Pathway figure: N-3 polyunsaturated fatty acids may affect the course of COVID-19
Paper: N-3 polyunsaturated fatty acids may affect the course of COVID-19. Barbora Lampova, et al. Front Immunol. 2022;13:957518. PMC9551352, F1
Automatic matches of the figure's words to Homo sapiens gene names (unchecked): PUM3, TNF, IL6, CXCL8, IL1R1, IL1RN, IL6R, IL13, LINC00689, TIMP1, ABCC6, FOXC1, PAK3, IL1A, IL1B, NFKB1

Caption: Potential benefits of n-3 PUFA on SARS-CoV-2 outcomes. EPA and DHA from dietary sources and supplements can replace the pro-inflammatory arachidonic acid (ARA) in cell membranes. EPA and DHA can also be metabolized to specialized pro-resolving mediators (SPMs), which inhibit the synthesis of pro-inflammatory cytokines such as IL-1, IL-6, and IL-8 via down-regulation of the kappa B nuclear factor pathway. (This figure was created by BioRender.com software).
